MTG1 (SGD:S000004703)
GO-CAM causal activity model. Organism: Saccharomyces cerevisiae S288C.

Annotated activities:
- MTG1 has GTPase activity; part of mitochondrial large ribosomal subunit assembly [genetic interaction, mutant phenotype, sequence alignment: PMID 12808030]
Other statements:
- MTG1 (located in mitochondrial inner membrane) [direct assay: PMID 12808030]
- MTG1 (located in mitochondrion) [high throughput direct assay: PMID 16823961]
- MTG1 (located in nucleus) [high throughput direct assay: PMID 26928762]